A compound

## Properties
- Formula: C14H24NO12PR2(C5H8O6PR)n

## Reactions
- ATP + L-Threonine + tRNA(Thr) <=> AMP + Diphosphate + this compound (R03663, EC 6.1.1.3)

## Pathways
- Aminoacyl-tRNA biosynthesis (map00970)

The compound described above: L-Threonyl-tRNA(Thr)
KEGG compound C02992

## Cross-references
- PubChem: 5901
